uba5 (ZFIN:ZDB-GENE-031112-2)
Organism: Danio rerio
Type: Gene Ontology causal activity model

Annotated activities:
- uba5 acts causally upstream of or within locomotory behavior [PMID 27545681]